Curated chemical-gene interactions, Comparative Toxicogenomics Database (part 6 of 6)
Organism: Mus musculus

- the compound analog results in increased glutathione biosynthetic process, in Germ Cells, Cell Line (PMID 26489853)
- Emodin inhibits the reaction [the compound results in decreased glutathione peroxidase activity], in Lung (PMID 26139382)
- tempol promotes the reaction [the compound results in increased glutathione peroxidase activity], in Lung (PMID 32726580)
- the compound results in decreased glutathione peroxidase activity, in Lung (PMID 26139382)
- the compound results in increased glutathione peroxidase activity, in Lung (PMID 32726580)
- the compound analog results in increased glycine biosynthetic process, in Germ Cells, Cell Line (PMID 26489853)
- the compound results in decreased histone H3 acetylation, in Myocytes, Cardiac, Cells, Cultured (PMID 27237783)
- the compound results in increased histone H3-K4 trimethylation, in Lung (PMID 29501574)
- the compound results in decreased histone H4-K20 trimethylation, in Lung (PMID 29501574)
- AHR gene mutant form promotes the reaction [the compound results in increased inflammatory response], in Lung (PMID 17322371)
- the compound results in increased inflammatory response, in Lung (PMID 17322371, 33660100)
- [the compound results in increased abundance of Particulate Matter] which affects lactate metabolic process, in Lung (PMID 35787437)
- [[the compound results in increased abundance of Particulate Matter] which affects lactate metabolic process] which results in increased abundance of Lactic Acid, in Lung (PMID 35787437)
- AGT protein modified form inhibits the reaction [the compound results in increased leukocyte migration involved in inflammatory response], in Lung, Neutrophils (PMID 28960804)
- AGT protein modified form inhibits the reaction [the compound results in increased leukocyte migration involved in inflammatory response], in Lung, Lymphocytes (PMID 28960804)
- angiotensin I (1-7) inhibits the reaction [the compound results in increased leukocyte migration involved in inflammatory response], in Lung, Neutrophils (PMID 28960804)
- angiotensin I (1-7) inhibits the reaction [the compound results in increased leukocyte migration involved in inflammatory response], in Lung, Lymphocytes (PMID 28960804)
- [chrysene co-treated with the compound] results in increased leukocyte migration involved in inflammatory response, in Lung (PMID 33345606)
- chrysene promotes the reaction [the compound results in increased leukocyte migration involved in inflammatory response], in Lung (PMID 33345606)
- Emodin inhibits the reaction [the compound results in increased leukocyte migration involved in inflammatory response], in Lung (PMID 26139382)
- MIAT affects the reaction [the compound results in increased leukocyte migration involved in inflammatory response], in Lung (PMID 34953943)
- MIR150 mRNA inhibits the reaction [[the compound results in increased leukocyte migration involved in inflammatory response] which results in increased lymphocyte migration], in Lung, Lymphocytes (PMID 29205062)
- MIR150 mRNA inhibits the reaction [[the compound results in increased leukocyte migration involved in inflammatory response] which results in increased macrophage migration], in Lung, Macrophages (PMID 29205062)
- MIR150 mRNA inhibits the reaction [[the compound results in increased leukocyte migration involved in inflammatory response] which results in increased neutrophil migration], in Lung, Neutrophils (PMID 29205062)
- tempol inhibits the reaction [the compound results in increased leukocyte migration involved in inflammatory response], in Lung (PMID 32726580)
- [the compound results in increased abundance of Particulate Matter] which results in increased leukocyte migration involved in inflammatory response, in Lung (PMID 35787437)
- [[the compound results in increased abundance of Particulate Matter] which results in increased leukocyte migration involved in inflammatory response] which results in increased neutrophil migration, in Lung (PMID 35787437)
- the compound results in increased leukocyte migration involved in inflammatory response, in Lung (PMID 26139382, 32726580, 33345606)
- the compound results in increased leukocyte migration involved in inflammatory response, in Lung, Macrophages (PMID 28960804, 29205062)
- the compound results in increased leukocyte migration involved in inflammatory response, in Lung, Neutrophils (PMID 28960804, 29205062)
- the compound results in increased leukocyte migration involved in inflammatory response, in Lung, Lymphocytes (PMID 28960804, 29205062)
- [the compound results in increased leukocyte migration involved in inflammatory response] which results in increased lymphocyte migration, in Lung, Lymphocytes (PMID 29205062)
- [the compound results in increased leukocyte migration involved in inflammatory response] which results in increased macrophage migration, in Lung, Macrophages (PMID 29205062)
- [the compound results in increased leukocyte migration involved in inflammatory response] which results in increased neutrophil migration, in Lung, Neutrophils (PMID 29205062)
- tempol inhibits the reaction [[the compound affects lipid catabolic process] which results in increased abundance of Thiobarbituric Acid Reactive Substances], in Lung (PMID 32726580)
- the compound affects lipid catabolic process, in Lung (PMID 32726580)
- [the compound affects lipid catabolic process] which results in increased abundance of Thiobarbituric Acid Reactive Substances, in Lung (PMID 32726580)
- SIRT1 protein inhibits the reaction [the compound results in increased lipid oxidation], in Lung (PMID 24633890)
- SRT1720 inhibits the reaction [the compound results in increased lipid oxidation], in Lung (PMID 24633890)
- the compound results in increased lipid oxidation, in Lung (PMID 24633890)
- tempol inhibits the reaction [the compound results in increased lymphocyte migration], in Lung (PMID 32726580)
- the compound results in increased lymphocyte migration, in Lung (PMID 32726580)
- the compound results in increased macrophage activation involved in immune response, in Lung, Macrophages (PMID 31388674)
- the compound results in decreased macrophage migration, in Lung (PMID 32726580)
- [the compound results in increased abundance of Particulate Matter] which results in increased macrophage migration, in Lung (PMID 35787437)
- Buthionine Sulfoximine promotes the reaction [the compound results in increased metallopeptidase activity], in Lung (PMID 26149495)
- Glutathione deficiency promotes the reaction [the compound results in increased metallopeptidase activity], in Lung (PMID 26149495)
- the compound results in increased metallopeptidase activity, in Lung (PMID 26149495)
- the compound results in increased mitochondrial DNA replication, in Lung (PMID 27993944)
- the compound results in decreased mitochondrion morphogenesis, in Neural Stem Cells, Mitochondria (PMID 27255386)
- andrographolide inhibits the reaction [the compound results in increased morphogenesis of an epithelium], in Bronchioles (PMID 31128153)
- the compound results in increased morphogenesis of an epithelium, in Bronchioles (PMID 31128153)
- the compound promotes the reaction [Palmitates results in increased negative regulation of cell population proliferation], in Liver, Hepatocytes, Cells, Cultured (PMID 29864471)
- the compound results in increased negative regulation of cell population proliferation, in Neural Stem Cells (PMID 27255386)
- the compound results in increased negative regulation of cell population proliferation, in Liver, Hepatocytes, Cells, Cultured (PMID 29864471)
- [the compound results in decreased expression of ERG mRNA] inhibits the reaction [[ERG protein results in increased RNA polymerase II cis-regulatory region sequence-specific DNA binding] which results in increased negative regulation of DNA methylation], in Lung (PMID 30414959)
- [the compound results in decreased expression of ETS1 mRNA] inhibits the reaction [[ETS1 protein results in increased RNA polymerase II cis-regulatory region sequence-specific DNA binding] which results in increased negative regulation of DNA methylation], in Lung (PMID 30414959)
- [the compound results in decreased expression of FOXA1 mRNA] inhibits the reaction [[FOXC1 protein results in increased RNA polymerase II cis-regulatory region sequence-specific DNA binding] which results in increased negative regulation of DNA methylation], in Lung (PMID 30414959)
- [the compound results in decreased expression of FOXC1 mRNA] inhibits the reaction [[FOXC1 protein results in increased RNA polymerase II cis-regulatory region sequence-specific DNA binding] which results in increased negative regulation of DNA methylation], in Lung (PMID 30414959)
- [the compound results in decreased expression of FOXF1 mRNA] inhibits the reaction [[FOXF1 protein results in increased RNA polymerase II cis-regulatory region sequence-specific DNA binding] which results in increased negative regulation of DNA methylation], in Lung (PMID 30414959)
- [the compound results in decreased expression of FOXN2 mRNA] inhibits the reaction [[FOXN2 protein results in increased RNA polymerase II cis-regulatory region sequence-specific DNA binding] which results in increased negative regulation of DNA methylation], in Lung (PMID 30414959)
- [the compound results in decreased expression of FOXP2 mRNA] inhibits the reaction [[FOXP2 protein results in increased RNA polymerase II cis-regulatory region sequence-specific DNA binding] which results in increased negative regulation of DNA methylation], in Lung (PMID 30414959)
- the compound results in increased negative regulation of histone H3-K9 trimethylation, in Lung (PMID 29501574)
- andrographolide inhibits the reaction [[[the compound results in increased abundance of Particulate Matter] which results in increased negative regulation of insulin secretion] which results in increased secretion of INS1 protein], in Serum (PMID 37987454)
- [[the compound results in increased abundance of Particulate Matter] which results in increased negative regulation of insulin secretion] which results in increased secretion of INS1 protein, in Serum (PMID 37987454)
- the compound results in increased neutrophil activation involved in immune response, in Lung, Neutrophils (PMID 31388674)
- tempol inhibits the reaction [the compound results in increased neutrophil migration], in Lung (PMID 32726580)
- the compound results in increased neutrophil migration, in Lung (PMID 32726580)
- the compound results in decreased positive regulation of acrosome reaction, in Spermatozoa (PMID 27589885)
- the compound results in increased positive regulation of apoptotic process, in Myocytes, Cardiac, Cells, Cultured (PMID 27237783)
- the compound results in increased positive regulation of apoptotic process, in Testis, Germ Cells (PMID 27589885)
- the compound results in increased positive regulation of ATP biosynthetic process, in Neural Stem Cells, Mitochondria (PMID 27255386)
- chloroquine diphosphate inhibits the reaction [the compound results in increased positive regulation of autophagosome assembly], in Granulosa Cells (PMID 27037187)
- the compound results in increased positive regulation of autophagosome assembly, in Granulosa Cells (PMID 27037187)
- the compound results in decreased positive regulation of cardiac muscle cell differentiation, in Embryonic Stem Cells, Cells, Cultured (PMID 27237783)
- NLRP10 gene mutant form inhibits the reaction [the compound results in increased positive regulation of CD8-positive, alpha-beta cytotoxic T cell extravasation], in Lung, T-Lymphocytes, Cytotoxic (PMID 29501574)
- the compound results in increased positive regulation of CD8-positive, alpha-beta cytotoxic T cell extravasation, in Lung, T-Lymphocytes, Cytotoxic (PMID 29501574)
- the compound promotes the reaction [Palmitates results in increased positive regulation of cell death], in Liver, Hepatocytes, Cells, Cultured (PMID 29864471)
- the compound results in increased positive regulation of cell death, in Embryonic Stem Cells, Cells, Cultured (PMID 27237783)
- the compound results in increased positive regulation of cell death, in NIH 3T3 Cells (PMID 27237783)
- andrographolide inhibits the reaction [the compound results in increased positive regulation of cellular extravasation], in Leukocytes, Mononuclear, Lung (PMID 31128153)
- andrographolide inhibits the reaction [the compound results in increased positive regulation of cellular extravasation], in Neutrophils, Lung (PMID 31128153)
- the compound results in increased positive regulation of cellular extravasation, in Lung (PMID 30659203)
- the compound results in increased positive regulation of cellular extravasation, in Leukocytes, Mononuclear, Lung (PMID 31128153)
- the compound results in increased positive regulation of cellular extravasation, in Neutrophils, Lung (PMID 31128153)
- FOXO3 protein inhibits the reaction [the compound results in decreased positive regulation of cellular response to oxidative stress], in Lung (PMID 24633890)
- SIRT1 protein inhibits the reaction [the compound results in decreased positive regulation of cellular response to oxidative stress], in Lung (PMID 24633890)
- SRT1720 inhibits the reaction [the compound results in decreased positive regulation of cellular response to oxidative stress], in Lung (PMID 24633890)
- the compound results in decreased positive regulation of cellular response to oxidative stress, in Lung (PMID 24633890)
- andrographolide inhibits the reaction [the compound results in increased positive regulation of collagen biosynthetic process], in Lung (PMID 31128153)
- Bleomycin promotes the reaction [the compound results in increased positive regulation of collagen biosynthetic process], in Lung (PMID 30572104)
- the compound promotes the reaction [Bleomycin results in increased positive regulation of collagen biosynthetic process], in Lung (PMID 30572104)
- the compound results in increased positive regulation of collagen biosynthetic process, in Bronchioles (PMID 25106431)
- the compound results in increased positive regulation of collagen biosynthetic process, in Pulmonary Alveoli (PMID 25106431)
- the compound results in increased positive regulation of collagen biosynthetic process, in Lung (PMID 30572104, 31128153)
- andrographolide inhibits the reaction [[the compound results in increased abundance of Particulate Matter] which results in increased positive regulation of cytokine production involved in inflammatory response], in Serum (PMID 37987454)
- Buthionine Sulfoximine promotes the reaction [the compound results in increased positive regulation of cytokine production involved in inflammatory response], in Lung (PMID 26149495)
- Glutathione deficiency promotes the reaction [the compound results in increased positive regulation of cytokine production involved in inflammatory response], in Lung (PMID 26149495)
- [the compound results in increased abundance of Particulate Matter] which results in increased positive regulation of cytokine production involved in inflammatory response, in Serum (PMID 37987454)
- the compound results in increased positive regulation of cytokine production involved in inflammatory response, in Lung (PMID 26149495, 31388674)
- [the compound results in decreased RNA polymerase II cis-regulatory region sequence-specific DNA binding] which results in increased positive regulation of DNA methylation, in Lung (PMID 30414959)
- andrographolide inhibits the reaction [the compound results in increased positive regulation of epithelial to mesenchymal transition], in Lung (PMID 31128153)
- the compound results in increased positive regulation of epithelial to mesenchymal transition, in Lung (PMID 31128153)
- the compound results in decreased positive regulation of flagellated sperm motility, in Spermatozoa (PMID 27589885)
- the compound results in increased positive regulation of hyaluronan biosynthetic process, in Bronchioles (PMID 25106431)
- the compound results in increased positive regulation of hyaluronan biosynthetic process, in Pulmonary Alveoli (PMID 25106431)
- the compound results in increased positive regulation of macrophage activation, in Liver, Kupffer Cells, Cells, Cultured (PMID 29864471)
- NLRP10 gene mutant form inhibits the reaction [the compound results in increased positive regulation of macrophage chemotaxis], in Lung, Macrophages (PMID 29501574)
- the compound results in increased positive regulation of macrophage chemotaxis, in Lung, Macrophages (PMID 29501574)
- the compound results in decreased positive regulation of membrane potential, in Spermatozoa (PMID 27589885)
- AHR gene mutant form promotes the reaction [the compound results in increased positive regulation of neutrophil extravasation], in Lung (PMID 24752502)
- NLRP10 gene mutant form inhibits the reaction [the compound results in increased positive regulation of neutrophil extravasation], in Lung, Neutrophils (PMID 29501574)
- solithromycin inhibits the reaction [the compound results in increased positive regulation of neutrophil extravasation], in Lung, Neutrophils (PMID 23359665)
- the compound results in increased positive regulation of neutrophil extravasation, in Lung (PMID 24752502)
- the compound results in increased positive regulation of neutrophil extravasation, in Lung, Neutrophils (PMID 23359665, 29501574)
- Bleomycin promotes the reaction [the compound results in increased positive regulation of pathway-restricted SMAD protein phosphorylation], in Lung (PMID 30572104)
- the compound promotes the reaction [Bleomycin results in increased positive regulation of pathway-restricted SMAD protein phosphorylation], in Lung (PMID 30572104)
- the compound results in increased positive regulation of pathway-restricted SMAD protein phosphorylation, in Lung (PMID 30572104)
- the compound results in increased positive regulation of protein localization to nucleus, in Bronchi, Respiratory Mucosa (PMID 32890605)
- the compound results in increased positive regulation of protein localization to nucleus, in Alveolar Epithelial Cells (PMID 32890605)
- [the compound results in increased positive regulation of protein localization to nucleus] which affects the localization of TRP53 protein, in Bronchi, Respiratory Mucosa (PMID 32890605)
- [the compound results in increased positive regulation of protein localization to nucleus] which affects the localization of TRP53 protein, in Alveolar Epithelial Cells (PMID 32890605)
- andrographolide inhibits the reaction [[the compound results in increased abundance of Particulate Matter] which results in increased positive regulation of pyroptosis], in Pancreas (PMID 37987454)
- [the compound results in increased abundance of Particulate Matter] which results in increased positive regulation of pyroptosis, in Pancreas (PMID 37987454)
- NLRP10 gene mutant form inhibits the reaction [the compound results in increased positive regulation of reactive oxygen species biosynthetic process], in Lung, Neutrophils (PMID 29501574)
- the compound results in increased positive regulation of reactive oxygen species biosynthetic process, in Neural Stem Cells, Mitochondria (PMID 27255386)
- the compound results in increased positive regulation of reactive oxygen species biosynthetic process, in Kidney (PMID 29177025)
- the compound results in increased positive regulation of reactive oxygen species biosynthetic process, in Lung, Neutrophils (PMID 29501574)
- NLRP10 gene mutant form inhibits the reaction [the compound results in increased positive regulation of T-helper 17 cell differentiation], in CD4-Positive T-Lymphocytes, Cells, Cultured (PMID 29501574)
- the compound results in increased positive regulation of T-helper 17 cell differentiation, in CD4-Positive T-Lymphocytes, Cells, Cultured (PMID 29501574)
- NLRP10 gene mutant form inhibits the reaction [the compound results in increased positive regulation of T-helper 17 cell extravasation], in Lung, Th17 Cells (PMID 29501574)
- the compound results in increased positive regulation of T-helper 17 cell extravasation, in Lung, Th17 Cells (PMID 29501574)
- the compound results in decreased positive regulation of toxin transport, in Serum (PMID 29501574)
- [the compound results in decreased positive regulation of toxin transport] which results in increased abundance of Cotinine, in Serum (PMID 29501574)
- SIRT1 protein inhibits the reaction [the compound results in increased protein oxidation], in Lung (PMID 24633890)
- SRT1720 inhibits the reaction [the compound results in increased protein oxidation], in Lung (PMID 24633890)
- tempol inhibits the reaction [the compound results in increased protein oxidation], in Lung (PMID 32726580)
- the compound results in increased protein oxidation, in Lung (PMID 24633890, 32726580)
- the compound results in increased proton motive force-driven mitochondrial ATP synthesis, in Neural Stem Cells, Mitochondria (PMID 27255386)
- tempol inhibits the reaction [[the compound affects reactive nitrogen species metabolic process] which results in increased abundance of 3-nitrotyrosine], in Lung (PMID 32726580)
- the compound affects reactive nitrogen species metabolic process, in Lung (PMID 32726580)
- [the compound affects reactive nitrogen species metabolic process] which results in increased abundance of 3-nitrotyrosine, in Lung (PMID 32726580)
- [the compound affects reactive nitrogen species metabolic process] which results in increased abundance of Nitrites, in Lung (PMID 32726580)
- the compound affects regulation of mitochondrial membrane potential, in Neural Stem Cells, Mitochondria (PMID 27255386)
- [Ethanol results in decreased response to inorganic substance] which results in decreased susceptibility to the compound, in Lung (PMID 27840117)
- the compound results in increased response to nicotine, in Serum (PMID 27589885)
- [the compound results in increased response to nicotine] which results in increased abundance of Cotinine, in Serum (PMID 27589885)
- the compound results in increased response to organic substance, in Liver, Hepatocytes, Cells, Cultured (PMID 29864471)
- [the compound results in increased response to organic substance] results in increased susceptibility to [Palmitates co-treated with Lipopolysaccharides], in Liver, Hepatocytes, Cells, Cultured (PMID 29864471)
- [the compound results in increased response to organic substance] which results in increased susceptibility to Palmitates, in Liver, Hepatocytes, Cells, Cultured (PMID 29864471)
- [the compound results in increased abundance of Benzo(a)pyrene] which results in increased response to polycyclic arene, in Serum (PMID 27589885)
- andrographolide inhibits the reaction [the compound results in increased response to xenobiotic stimulus], in Lung (PMID 31128153)
- andrographolide inhibits the reaction [[the compound results in increased response to xenobiotic stimulus] which results in increased susceptibility to Methacholine Chloride], in Lung (PMID 31128153)
- [FPS-ZM1 results in decreased response to xenobiotic stimulus] which results in decreased susceptibility to the compound, in Lung (PMID 30659203)
- the compound results in increased response to xenobiotic stimulus, in Lung (PMID 30572104, 31128153)
- [the compound results in increased response to xenobiotic stimulus] which results in increased susceptibility to Bleomycin, in Lung (PMID 30572104)
- [the compound results in increased response to xenobiotic stimulus] which results in increased susceptibility to Methacholine Chloride, in Lung (PMID 31128153)
- [the compound results in decreased expression of ERG mRNA] inhibits the reaction [ERG protein results in increased RNA polymerase II cis-regulatory region sequence-specific DNA binding], in Lung (PMID 30414959)
- [the compound results in decreased expression of ETS1 mRNA] inhibits the reaction [ETS1 protein results in increased RNA polymerase II cis-regulatory region sequence-specific DNA binding], in Lung (PMID 30414959)
- [the compound results in decreased expression of FOXA1 mRNA] inhibits the reaction [FOXA1 protein results in increased RNA polymerase II cis-regulatory region sequence-specific DNA binding], in Lung (PMID 30414959)
- [the compound results in decreased expression of FOXC1 mRNA] inhibits the reaction [FOXC1 protein results in increased RNA polymerase II cis-regulatory region sequence-specific DNA binding], in Lung (PMID 30414959)
- [the compound results in decreased expression of FOXF1 mRNA] inhibits the reaction [FOXF1 protein results in increased RNA polymerase II cis-regulatory region sequence-specific DNA binding], in Lung (PMID 30414959)
- [the compound results in decreased expression of FOXN2 mRNA] inhibits the reaction [FOXN2 protein results in increased RNA polymerase II cis-regulatory region sequence-specific DNA binding], in Lung (PMID 30414959)
- [the compound results in decreased expression of FOXP2 mRNA] inhibits the reaction [FOXP2 protein results in increased RNA polymerase II cis-regulatory region sequence-specific DNA binding], in Lung (PMID 30414959)
- the compound results in decreased RNA polymerase II cis-regulatory region sequence-specific DNA binding, in Lung (PMID 30414959)
- the compound affects skeletal muscle fiber development, in Lower Extremity (PMID 33872746)
- the compound affects the reaction [FHL1 protein affects skeletal muscle fiber development], in Lower Extremity (PMID 33872746)
- the compound co-treated with [FHL1 protein affects skeletal muscle fiber development], in Lower Extremity (PMID 33872746)
- Emodin inhibits the reaction [the compound results in decreased superoxide dismutase activity], in Lung (PMID 26139382)
- the compound results in decreased superoxide dismutase activity, in Lung (PMID 26139382)
- Fatty Acids, Omega-3 inhibits the reaction [the compound results in decreased vasodilation], in Mesentery, Arterioles (PMID 28115642)
- tempol inhibits the reaction [the compound results in decreased vasodilation], in Mesentery, Arterioles (PMID 28115642)
- the compound results in decreased vasodilation, in Mesentery, Arterioles (PMID 28115642)

Compound: Tobacco Smoke Pollution (MeSH D014028)
